One subsystem of OptFlux repository model iBT721, a genome-scale metabolic model of Lactiplantibacillus plantarum WCFS1: 6 reactions and 6 genes.

1. D glucose transport inout via proton symporter
   D Glucose [extra_organism] + H [extra_organism] ⇌ D Glucose [cytosol] + H [cytosol]

2. storagemobilisation of glycogen
   glycogen [cytosol] ⇌ glycogen [extra_organism]

3. lactate racemase, EC 5.1.2.1
   L Lactate ⇌ D Lactate  (cytosol)
   Genes: lp_0104 and lp_0105 and lp_0106 and lp_0107 and lp_0109

4. mannitol 1 phosphatase, EC 3.1.3.22
   H2O + D Mannitol 1 phosphate → D Mannitol + Phosphate  (cytosol)

5. mannitol transport in via proton symport
   H [extra_organism] + D Mannitol [extra_organism] ⇌ H [cytosol] + D Mannitol [cytosol]

6. dTDP 4 dehydrorhamnose reductase, EC 1.1.1.133
   dTDP 6 deoxy L mannose + NADP+ ⇌ dTDP 4 dehydro 6 deoxy L mannose + H + Nicotinamide adenine dinucleotide phosphate reduced  (cytosol)
   Genes: lp_1190

Subsystem: Carbohydrate Metabolism